Organism: Mycobacteroides abscessus (strain ATCC 19977 / DSM 44196 / CCUG 20993 / CIP 104536 / JCM 13569 / NCTC 13031 / TMC 1543 / L948) (Mycobacterium abscessus)

Member: Glucose-1-phosphate adenylyltransferase, gene glgC (MAB_1352), UniProt B1MLL3, EC 2.7.7.27
  alpha-D-glucose 1-phosphate + ATP + H(+) = ADP-alpha-D-glucose + diphosphate [RHEA:12120]
  Evidence for the pathway: by sequence model

Pathway: glycogen biosynthesis (glycan biosynthesis) in Mycobacteroides abscessus (strain ATCC 19977 / DSM 44196 / CCUG 20993 / CIP 104536 / JCM 13569 / NCTC 13031 / TMC 1543 / L948) (Mycobacterium abscessus).
